ttc21b (ZFIN:ZDB-GENE-031010-34)
Organism: Danio rerio
Type: Gene Ontology causal activity model

Annotated activities:
- ttc21b acts causally upstream of or within gastrulation [mutant phenotype: PMID 21258341]